Text mining of the figure suggests these Homo sapiens genes: IL10, TLR8, TLR9, IL6, MYD88, NOX1, TGFB1, TLR4, IL17A, GAS6, TLR6, TLR7, TNF, TLR1, TLR2, TLR3, TLR5, FOXP3, DUOX2, TGFB2, TLR10, TGFB3

Caption: A proposed model for the role of GAS6 in maintaining oral mucosal homeostasis. Under homeostatic conditions, 3–4 wk after birth, oral microbiota induces expression of GAS6 in the oral epithelium in a MYD88-dependent pathway, most likely via triggering TLR2/4 known to be expressed on oral epithelial cells. Expression of GAS6 inhibits activation of epithelial cells by microbiota by down-regulating secretion of proinflammatory cytokines and production of free radicals. In addition, GAS6 induces the differentiation of Treg rather than Th17 cells by controlling IL-6 expression in DCs. These conditions favor the colonization of the Firmicutes phylum, particularly Streptococcaceae, hallmarks of microbial homeostasis in the oral mucosa. In the absence of GAS6, the oral epithelium becomes activated and DCs induce Th17 cells, while reducing Treg numbers and function. As a result, the oral mucosa becomes inflamed, resulting in up-regulation of the enzymes, iNOS, NOX1, and DUOX2 in epithelial cells and neutrophils, which generate reactive nitrogen species (NO) and reactive oxygen species (O2−). Respiratory electron acceptors (NO3−) generated as a byproduct of the host inflammatory response support growth of the Proteobacteria phylum and Lactobacillales (Firmicutes) that express nitrate reductase and by anaerobic respiration convert NO3− to NO2−. Other bacterial populations, Firmicutes (Chlostridia) and Bacteroidetes are also preferentially expanded under inflammatory conditions, whereas the latter phylum contains several important oral pathogens that exist in periodontal inflammation disease.
Paper: GAS6 is a key homeostatic immunological regulator of host–commensal interactions in the oral mucosa. Maria Nassar, et al. Proc Natl Acad Sci U S A. 2017 Jan 17;114(3):E337-E346. PMC5255577, SF7
Pathway figure: Proposed model for the role of GAS6 in maintaining oral mucosal homeostasis
